EC 2.7.1.196: protein-Npi-phosphohistidine-N,N'-diacetylchitobiose phosphotransferase (BRENDA)
Reaction: [protein]-Npi-phospho-L-histidine + N,N'-diacetylchitobiose[side 1] = [protein]-L-histidine + N,N'-diacetylchitobiose 6'-phosphate[side 2]
Class: Transferases > Transferring phosphorus-containing groups > Phosphotransferases with an alcohol group as acceptor
Synonyms: (GlcNAc)2-specific enzyme II permease, (GlcNAc)2-specific enzyme IIC, CelB, cellobiose permease, chb, chbABC, chitobiose PTS permease, EIIcel, EIIchb, II cel, IIAChb, IIBChb, IIcel, Iichb, N,N'-diacetylchitobiose phosphotransferase system, N,N'-diacetylchitobiose PTS permease

Uchiyama, T.; Kaneko, R.; Yamaguchi, J.; Inoue, A.; Yanagida, T.; Nikaidou, N.; Regue, M.; Watanabe, T. Uptake of N,N-diacetylchitobiose [(GlcNAc)2] via the phosphotransferase system is essential for chitinase production by Serratia marcescens 2170 (2003), J. Bacteriol., 185, 1776-1782.
Organisms: Serratia marcescens, Serratia marcescens 2170
Protein: chbC (Q8L3C2) [Serratia marcescens, Serratia marcescens 2170]
Natural substrates and products: [protein]-Npi-phospho-L-histidine + N,N'-diacetylchitobiose[side 1] -> [protein]-L-histidine + N,N'-diacetylchitobiose 6'-phosphate[side 2] [Serratia marcescens, Serratia marcescens 2170]
Names used: (GlcNAc)2-specific enzyme II permease [Serratia marcescens]; (GlcNAc)2-specific enzyme IIC [Serratia marcescens]; chb (operon) [Serratia marcescens]

Keyhani, N.; Rodgers, M.; Demeler, B.; Hansen, J.; Roseman, S. Analytical sedimentation of the IIA(Chb) and IIB(Chb) proteins of the Escherichia coli N,N'-diacetylchitobiose phosphotransferase system. Demonstration of a model phosphotransfer transition state complex (2000), J. Biol. Chem., 275, 33110-33115.
Organisms: Escherichia coli
Natural substrates and products: [protein]-Npi-phospho-L-histidine + N,N'-diacetylchitobiose[side 1] -> [protein]-L-histidine + N,N'-diacetylchitobiose 6'-phosphate[side 2]
Subunits: homodimer (2 * 12748, subunit IIAChb, calculated from amino acid sequence); monomer (1 * 11431, subunit IIBChb, calculated from amino acid sequence)
Molecular weight: 10480 Da (subunit IIBChb, sedimentation equilibrium analysis); 11431 Da (1 * 11431, subunit IIBChb, calculated from amino acid sequence); 12748 Da (2 * 12748, subunit IIAChb, calculated from amino acid sequence); 25200 Da (subunit IIAChb, sedimentation equilibrium analysis)
Names used: chb (operon); IIAChb (subunit); IIBChb (subunit); N,N'-diacetylchitobiose phosphotransferase system

Reizer, J.; Reizer, A.; Saier Jr., M. The cellobiose permease of Escherichia coli consists of three proteins and is homologous to the lactose permease of Staphylococcus aureus (1990), Res. Microbiol., 141, 1061-1067.
Organisms: Escherichia coli
Protein: chbB (P69795)
Localisation: membrane
Names used: CelB; cellobiose permease; II cel